# hyfR regulon

Organism: Escherichia coli K-12 MG1655
Source: CoryneRegNet 7

Activated targets (12):
Operon starting at b2481
  - hyfH (b2488), hydrogenase 4 component H: experimental (RegulonDB)
  - hyfR (b2491), DNA-binding transcriptional activator HyfR: experimental (RegulonDB)
  - focB (b2492), formate channel FocB: experimental (RegulonDB)
  - hyfF (b2486), hydrogenase 4 component F: experimental (RegulonDB)
  - hyfG (b2487), hydrogenase 4 catalytic subunit HyfG: experimental (RegulonDB)
  - hyfJ (b2490), putative hydrogenase 4 assembly protein: experimental (RegulonDB)
  - hyfA (b2481), hydrogenase 4 component A: site TGCGACACGGGTGTCGAA, experimental (RegulonDB)
  - hyfI (b2489), hydrogenase 4 catalytic subunit HyfI: experimental (RegulonDB)
  - hyfB (b2482), hydrogenase 4 component B: experimental (RegulonDB)
  - hyfE (b2485), hydrogenase 4 component E: experimental (RegulonDB)
  - hyfC (b2483), hydrogenase 4 component C: experimental (RegulonDB)
  - hyfD (b2484), hydrogenase 4 component D: experimental (RegulonDB)

Regulator gene: b2491, DNA-binding transcriptional activator HyfR
